MNXR187355: reaction in the MetaNetX namespace

Reaction: hydrogen sulfide (MNXM1366460) + H(+) (MNXM1) + 2-aminoprop-2-enoate (MNXM734499) = D-cysteine (MNXM2112)
Mass and charge balanced.
Compounds:
- hydrogen sulfide (MNXM1366460; chebi:29919), HS, charge -1, SMILES [H][S-]
- H(+) (MNXM1; mnx:PROTON), H, charge 1, SMILES [H+]
- 2-aminoprop-2-enoate (MNXM734499; chebi:76565), C3H5NO2, charge 0, SMILES C=C([NH3+])C(=O)[O-]
- D-cysteine (MNXM2112; chebi:35236), C3H7NO2S, charge 0, SMILES [NH3+][C@H](CS)C(=O)[O-]

The same reaction in each source database:
- MetaCyc RXN-19381: D-cysteine => hydrogen sulfide + 2-aminoprop-2-enoate
- ModelSEED rxn47261: D-Cysteine = H+ + H2S + Dehydroalanine
